Pathway figure: California poppy (Eschscholzia californica), the Papaveraceae golden girl model organism for evodevo and specialized metabolism
Paper: California poppy (Eschscholzia californica), the Papaveraceae golden girl model organism for evodevo and specialized metabolism. Annette Becker, et al. Front Plant Sci. 2023;14:1084358. PMC10017456, F2

Caption: Benzylisoquinoline alkaloid biosynthetic pathway in California poppy. California poppy produces diverse array of benzylisoquinoline type alkaloids (BIAs), which include benzophenanthridine alkaloids (such as sanguinarine, chelirubine, macarpine, chelerythrine, chelilutine), protopines (protopine, allocryptopine), aporphine alkaloids (magnoflorine, corydine, isoboldine), simple benzylisoquinolines (reticuline), pavine alkaloids (californidine, escholtzine), as well as the dihydro-intermediates. The broken lines indicate that the biosynthetic enzyme-encoding genes have not been identified. TAT, tyrosine aminotransferase; HPDC, p-hydroxyphenylpyruvate decarboxylase; PO, phenol oxidase; TDC, tyrosine/DOPA decarboxylase; NCS, (S)-norcoclaurine synthase; 6OMT, (S)-norcoclaurine 6-O-methyltransferase; CNMT, (S)-coclaurine N-methyltransferase; MCH, (S)-N-methylcoclaurine 3’-hydroxylase; 4’OMT, (S)-3’-hydroxy-N-methylcoclaurine 4’-O-methyltransferase; COS, (S)-corytuberine synthase; RNMT, (S)-reticuline N-methyltransferase; BBE, berberine bridge enzyme; SOMT, (S)-scoulerine 9-O-methyltransferase; CHS, (S)-cheilanthifoline synthase; STS, (S)-stylopine synthase; CAS, (S)-canadine synthase; TNMT, (S)-tetrahydroprotoberberine N-methyltransferase; MSH, (S)-N-methylstylopine 14-hydroxylase; P6H, protopine 6-hydroxylase; DBOX, dihydrobenzophenanthridine alkaloid oxidase; SR, sanguinarine reductase; DB10H, dihydrobenzophenanthridine alkaloid 10-hydroxylase; DB12H, dihydrobenzophenanthridine alkaloid 12-hydroxylase. Large arrows in red denote compounds synthesized in root and cultured cells, yellow indicates starting products of BIA synthesis, and green indicates alkaloids found in aerial part.
